Hbs regulon
Bacillus subtilis 168, DBTBS 4.1

non-specific DNA binding protein; acts as a repressor on its own expression

Regulator gene: non-specific DNA-binding protein HBsu
Factor type: Bacterial DNA-binding protein
Positions: relative to the transcription start

Repressed targets (1):
- hbs, non-specific DNA-binding protein HBsu: SigA promoter, Fernandez S & Alonso JC (1999): PE OV GS
